L-serine biosynthesis I

Source: MetaCyc pathway diagram

Identifier: SERSYN-PWY

Processes:
1. NAD+ + 3-phospho-D-glycerate <=> 3-phosphooxypyruvate + H+ + NADH
   catalysed by: SerA (inhibited by gly, ser); 3-PGDH; 3-phosphoglycerate dehydrogenase [chloroplast]; 3-phosphoglycerate dehydrogenase
2. glu + 3-phosphooxypyruvate <=> 2-oxoglutarate + 3-phospho-L-serine
   catalysed by: phosphoserine aminotransferase 1; SerC; PSAT; phosphoserine aminotransferase [chloroplast]
3. 3-phospho-L-serine + H2O => ser + phosphate
   catalysed by: AphA; phosphoserine phosphatase; PhoA; 3-phosphoserine phosphatase [chloroplast] (inhibited by ser [chloroplast]); SerB (needs or is activated by Mg2+) (inhibited by ser, fluoride)
